Caption: Representation of resveratrol cardioprotective effect. Resveratrol activates the Nrf2 signaling pathway, increasing the expression of antioxidant enzymes. It also reduces the expression of pro-apoptotic proteins, such as caspase 3, via the PI3K/Akt pathway. Other effects are the reduction of inflammation and ferroptosis, which has been associated with reduced expression of TNFα, NfκB, TfR1, and increased activity of GPX4 after administration of resveratrol. The activation of SIRT1 is related to a decrease in intramitochondrial calcium concentration, which diminishes mitochondrial ROS production.
Paper: Antioxidant Cardioprotection against Reperfusion Injury: Potential Therapeutic Roles of Resveratrol and Quercetin. Ramón Rodrigo, et al. Molecules. 2022 Apr;27(8):2564. PMC9027566, F4
Pathway figure: Antioxidant Cardioprotection against Reperfusion Injury: Potential Therapeutic Roles of Resveratrol and Quercetin
